MNXR172759: prostaglandin-I synthase

Reaction: PGIS + 1-Benzylimidazole = Enzyme-ligand complex
Not balanced or not checked.
EC numbers: 5.3.99.4 (prostaglandin-I synthase)

The same reaction in each source database:
- SABIO-RK 14957: PGIS + 1-Benzylimidazole = Enzyme-ligand complex
